Organism: Homo sapiens

Ligands in cell-cell communication lists:
- 9-cis-Retinoic acid: listed by MEBOCOST, MetaLinksDB; metabolite nuclear receptor; metabolite binding; score 833; PMID 15824121
- Calcidiol: listed by MEBOCOST, MetaLinksDB; metabolite nuclear receptor; metabolite binding; score 984; metabolite activation; PMID 25201891, 33348854
- Calcitriol: listed by MEBOCOST, MetaLinksDB; metabolite nuclear receptor; metabolite activation; metabolite binding; score 999; metabolite inhibition; PMID 29657326, 15077124, 20303786, 28008815, 9211344, 8574944, 9211349, 19667157, 16061850, 10079704, 17629157, 15225804, 21337382, 19371337, 21647319, 16048257, 29367669, 22276021, 29113124, 24597598, 27530414, 12899526, 9144338, 20798257, 12465754, 18290711, 33348854, 33354999, 26000306, 15861036, 12753260, 10633458, 16886687, 17489022, 19034868, 19705334, 25614680, 33211721, 22213328, 8147918, 24060611, 7552094, 20592360, 22720752
- Calcitriol (made or released through CYP27B1): listed by CellChatDB v2, CellPhoneDB v5; Calcitriol signalling; non-protein signaling; Signaling by Steroids; ligand-receptor
- Lithocholic acid: listed by MEBOCOST, MetaLinksDB; metabolite nuclear receptor; metabolite activation; metabolite binding; score 965; PMID 32863311, 24343899, 20888898, 20006981, 29074825, 19244278, 18180267, 15489543, 19581390, 32213983, 14525957, 16724925, 15824121
- Vitamin D3: listed by MEBOCOST, MetaLinksDB; metabolite nuclear receptor; metabolite binding; score 996; metabolite activation
- 1,25-Dihydroxyvitamin D3-26,23-lactone: listed by MetaLinksDB; metabolite activation
- 17-Epiestriol: listed by MetaLinksDB; metabolite binding; score 393
- 17-Hydroxyprogesterone: listed by MetaLinksDB; metabolite binding; score 443
- 17a-Ethynylestradiol: listed by MetaLinksDB; metabolite binding; score 230
- 5b-Dihydrotestosterone: listed by MetaLinksDB; metabolite binding; score 212
- Aldosterone: listed by MetaLinksDB; metabolite binding; score 442
- Alfacalcidol: listed by MetaLinksDB; metabolite binding; score 883; metabolite activation
- Androstanedione: listed by MetaLinksDB; metabolite binding; score 290
- Androstenedione: listed by MetaLinksDB; metabolite binding; score 284
- Androstenol: listed by MetaLinksDB; metabolite binding; score 438; score 507
- Bexarotene: listed by MetaLinksDB; metabolite binding; score 336
- Budesonide: listed by MetaLinksDB; metabolite binding; score 322
- CYP27B1 (25-hydroxyvitamin D-1 alpha hydroxylase, mitochondrial): listed by OmniPath ligrecextra
- Calcipotriol: listed by MetaLinksDB; metabolite binding; score 929; metabolite inhibition
- Cholic acid: listed by MetaLinksDB; metabolite binding; score 828
- Crustecdysone: listed by MetaLinksDB; metabolite binding; score 414
- Cycloseychellene: listed by MetaLinksDB; metabolite activation; score 700
- Danazol: listed by MetaLinksDB; metabolite binding; score 347
- Desoximetasone: listed by MetaLinksDB; metabolite binding; score 389
- Dexamethasone: listed by MetaLinksDB; metabolite binding; score 388
- Dihydrotachysterol: listed by MetaLinksDB; metabolite binding; score 800; metabolite activation
- Dihydrotestosterone: listed by MetaLinksDB; metabolite binding; score 436
- Epitestosterone: listed by MetaLinksDB; metabolite binding; score 291
- Ergocalciferol: listed by MetaLinksDB; metabolite binding; score 942; metabolite activation
- Estradiol: listed by MetaLinksDB; metabolite binding; score 550
- Ethynodiol Diacetate: listed by MetaLinksDB; metabolite binding; score 351
- Flunisolide: listed by MetaLinksDB; metabolite binding; score 294
- Fluocinonide: listed by MetaLinksDB; metabolite binding; score 437
- Fluorometholone: listed by MetaLinksDB; metabolite binding; score 249
- Flurandrenolide: listed by MetaLinksDB; metabolite binding; score 346
- Fluticasone propionate: listed by MetaLinksDB; metabolite binding; score 385
- IL12B (Interleukin-12 subunit beta): listed by NicheNet v1; predicted
- Isoursodeoxycholic acid: listed by MetaLinksDB; metabolite binding; score 393
- Liothyronine: listed by MetaLinksDB; metabolite binding; score 335
- Methyltestosterone: listed by MetaLinksDB; metabolite binding; score 352
- Mifepristone: listed by MetaLinksDB; metabolite binding; score 509
- Nandrolone: listed by MetaLinksDB; metabolite binding; score 363
- Norethindrone: listed by MetaLinksDB; metabolite binding; score 446
- Oleic acid: listed by MetaLinksDB; metabolite binding; score 442
- PA(16:0/16:0): listed by MetaLinksDB; metabolite binding; score 484
- Paricalcitol: listed by MetaLinksDB; metabolite activation; metabolite binding; score 898
- Prednisolone: listed by MetaLinksDB; metabolite binding; score 373
- Progesterone: listed by MetaLinksDB; metabolite binding; score 896; metabolite activation
- Spironolactone: listed by MetaLinksDB; metabolite binding; score 227
- Stanozolol: listed by MetaLinksDB; metabolite binding; score 301
- TGFB1 (Transforming growth factor beta-1 proprotein): listed by NicheNet v1; predicted
- Testosterone: listed by MetaLinksDB; metabolite binding; score 458
- Testosterone Propionate: listed by MetaLinksDB; metabolite binding; score 310
- all-trans-Retinoic acid: listed by MetaLinksDB; metabolite binding; score 639

Receptor: VDR
Protein name: Vitamin D3 receptor